ZNF668: innate immunity interactions
Curated in InnateDB. Organism: Homo sapiens.

- ZNF668 interacts with ELAVL1 (physical association; ZNF668 rna). anti bait coimmunoprecipitation, epithelial cell, cervical cancer cell line, PMID 19322201